Organism: Escherichia coli O6:K15:H31 (strain 536 / UPEC)

Member: o-succinylbenzoate synthase, gene menC (ECP_2305), UniProt Q0TFI0, EC 4.2.1.113
  (1R,6R)-6-hydroxy-2-succinyl-cyclohexa-2,4-diene-1-carboxylate = 2-succinylbenzoate + H2O [RHEA:10196]
  Cofactors: a divalent metal cation
  Function: Converts 2-succinyl-6-hydroxy-2,4-cyclohexadiene-1-carboxylate (SHCHC) to 2-succinylbenzoate (OSB).
  Evidence for the pathway: by sequence model
Member: 2-succinyl-5-enolpyruvyl-6-hydroxy-3-cyclohexene-1-carboxylate synthase, gene menD (ECP_2308), UniProt Q0TFH7, EC 2.2.1.9
  isochorismate + 2-oxoglutarate + H(+) = 5-enolpyruvoyl-6-hydroxy-2-succinyl-cyclohex-3-ene-1-carboxylate + CO2 [RHEA:25593]
  Cofactors: Mg(2+), Mn(2+), thiamine diphosphate
  Evidence for the pathway: by sequence model
Member: 2-succinyl-6-hydroxy-2,4-cyclohexadiene-1-carboxylate synthase, gene menH (ECP_2307), UniProt Q0TFH8, EC 4.2.99.20
  5-enolpyruvoyl-6-hydroxy-2-succinyl-cyclohex-3-ene-1-carboxylate = (1R,6R)-6-hydroxy-2-succinyl-cyclohexa-2,4-diene-1-carboxylate + pyruvate [RHEA:25597]
  Evidence for the pathway: by sequence model

Sub-pathway: menaquinol from 1,4-dihydroxy-2-naphthoate
Step 2 of 2: Ubiquinone/menaquinone biosynthesis C-methyltransferase UbiE, gene ubiE (ECP_4048), UniProt Q0TAM1, EC 2.1.1.163, 2.1.1.201
  a 2-demethylmenaquinol + S-adenosyl-L-methionine = a menaquinol + S-adenosyl-L-homocysteine + H(+) [RHEA:42640]
  a 2-methoxy-6-(all-trans-polyprenyl)benzene-1,4-diol + S-adenosyl-L-methionine = a 5-methoxy-2-methyl-3-(all-trans-polyprenyl)benzene-1,4-diol + S-adenosyl-L-homocysteine + H(+) [RHEA:28286]
  Evidence for the pathway: by sequence model

Pathway: menaquinone biosynthesis (quinol/quinone metabolism) in Escherichia coli O6:K15:H31 (strain 536 / UPEC).
